Possible Homo sapiens genes, matched automatically to the figure's text: ATM, E2F1, TOPBP1, RAD51, BRCA2, BRCA1

Caption: (a) The homologous recombination (HR) repair pathway involves multiple steps: (1) double strand breaks (DSB) recognition by the MRE11-RAD50-NBS1 (MRN) complex and the Ataxia telangiectasia mutated (ATM) kinase; (2) the CtIP nuclease is recruited to the DSB to initiate DNA end resection; (3) the replication protein A (RPA) coats the single-stranded DNA (ssDNA) regions and activates the ATM RAD3-related (ATR) kinase; (4) the breast cancer susceptibility gene 2 (BRCA2) protein mediates the replacement of RPA by the RAD51 recombinase, which will catalyze the homology search and the progression of HR; (b) RB is recruited to DSB through the TopBP1-E2F1-RB complex, which recruits the BRG1 ATPase. BRG1 stimulates DNA end resection and HR by reducing the nucleosome density at the break site. In the absence of RB, there is no decrease in nucleosome density at the break site, which impairs DNA end resection, HR, and promotes genomic instability.
Paper: The Retinoblastoma (RB) Tumor Suppressor: Pushing Back against Genome Instability on Multiple Fronts. Renier Vélez-Cruz, et al. Int J Mol Sci. 2017 Aug;18(8):1776. PMC5578165, Figure 1
Pathway figure: The Retinoblastoma (RB) Tumor Suppressor: Pushing Back against Genome Instability on Multiple Fronts.
